# Lipid metabolism

Organism: Homo sapiens
Source: MitoCarta3.0 (Rath et al. 2021, PMID:33174596)

Members (13):
- ACOT13 (acyl-CoA thioesterase 13): (matrix)
- ACOT2 (acyl-CoA thioesterase 2): (matrix)
- ACOT7 (acyl-CoA thioesterase 7): (matrix)
- ACOT9 (acyl-CoA thioesterase 9): (inner membrane)
- ACSS3 (acyl-CoA synthetase short chain family member 3): (matrix)
- CYB5R3 (cytochrome b5 reductase 3): (outer membrane)
- ECH1 (enoyl-CoA hydratase 1): (matrix)
- FASN (fatty acid synthase): (intermembrane space)
- MLYCD (malonyl-CoA decarboxylase): (matrix)
- PHYH (phytanoyl-CoA 2-hydroxylase): (matrix)
- SLC25A1 (solute carrier family 25 member 1): (inner membrane)
- THEM4 (thioesterase superfamily member 4): (inner membrane)
- THEM5 (thioesterase superfamily member 5): (matrix)

Members (10):
- ACAA1 (acetyl-CoA acyltransferase 1)
- EHHADH (enoyl-CoA hydratase and 3-hydroxyacyl CoA dehydrogenase)
- HSD17B4 (hydroxysteroid 17-beta dehydrogenase 4)
- LYPLAL1 (lysophospholipase like 1)
- EPHX2 (epoxide hydrolase 2)
- ECHDC1 (ethylmalonyl-CoA decarboxylase 1)
- HAO2 (hydroxyacid oxidase 2)
- DBI (diazepam binding inhibitor, acyl-CoA binding protein)
- FABP1 (fatty acid binding protein 1)
- LYPLA1 (lysophospholipase 1)

Further genes annotated to more specific terms (100):
GCSH PLD6 HADH ETFDH SPTLC2 HSD17B8 LIPT1 ACACB OXSM CYP11B1 CBR4 ACADSB ETFB ECI1 CRAT CYP11A1 PGS1 AMACR IDI1 HSD17B10 CPT1A ACADM TAMM41 CROT MCAT
TSPO FDX1 PCCB CPT1C ACOT11 ECI2 ACSM5 ACSM4 CRLS1 ACSM2B ACSM3 HADHA ACSF3 ECHS1 MECR PCCA SCP2 CPT1B OSBPL1A ACSL1 MMUT ACSL6 AGPAT4 ACAT1 CHPT1
PTGES2 GPAT2 NDUFAB1 TRIAP1 CYP27A1 PRDX6 LIAS PTGR3 TAFAZZIN ACP6 LACTB ACAA2 SLC25A20 MCEE ACADVL PISD CYP11B2 MGST3 ACSF2 ACSS1 ETFA SPHK2 ACADL HADHB ACACA
ACAD11 FDPS DECR1 DHRS1 PRELID3A STARD7 AGK AGPAT5 ACADS PRELID1 LIPT2 GPAM PRELID3B HINT2 FDXR PNPLA8 CPT2 ACSM2A STAR HTD2 PTPMT1 PLSCR3 ACSM1 ACAD10 SERAC1

Parent terms: is a Metabolism
Child terms with annotated genes: Fatty acid oxidation (44); Cardiolipin synthesis (16); Type II fatty acid synthesis (9); Lipoate insertion (4); Cholesterol, bile acid, steroid synthesis (14); Phospholipid metabolism (23); Eicosanoid metabolism (3); Cholesterol-associated (2)
